Lycopene biosynthesis in Synechocystis sp. (strain ATCC 27184 / PCC 6803 / Kazusa)

Class: Carotenoid biosynthesis

Member: Zeta-carotene desaturase, gene crtQ (slr0940), UniProt P74306, EC 1.3.5.6
  9,9'-di-cis-zeta-carotene + 2 a quinone = 7,7',9,9'-tetra-cis-lycopene + 2 a quinol [RHEA:30955]
  Cofactors: NAD(+), NADP(+), FAD
Member: Phytoene dehydrogenase, gene pds (slr1254), UniProt P29273, EC 1.3.99.-
  Cofactors: NAD(+), NADP(+), FAD
  Regulation: Inhibited by the herbicide norflurazon in a non-competitive way.
  Location: Cell membrane; Peripheral membrane protein
  Function: This enzyme converts phytoene into zeta-carotene via the intermediary of phytofluene by the symmetrical introduction of two double bonds at the C-11 and C-11' positions of phytoene.
